Axonal sodium channel modulation leading to acute mortality
Adverse outcome pathway 96, AOP-Wiki. Short name: sodium channel modulation

Abstract:
The voltage-gated sodium channels present on neuronal axons are the primary molecular target of pyrethroid insecticides. These chemicals selectively bind open sodium channels, allowing continuous entry of sodium ions into the cell. This hyperdepolarization of the nerve membrane results in a prolonged tail current, uncontrolled firing and neurotransmitter release. Ultimately, ataxia, paralysis and death result.

Events in order:
1. Molecular initiating event: modulation, sodium channel [molecular level]
2. Key event: Overactivation, muscle contraction [tissue level]
3. Key event: prolonged, Depolarization of neuronal membrane [cellular level]
4. Key event: Increased, Ataxia, paralysis, or hyperactivity [organ level]
5. Key event: Overactivation, Neuronotransmitter release [molecular level]
6. Adverse outcome: Increased Mortality [population level]

Causal links:
- modulation, sodium channel leads to prolonged, Depolarization of neuronal membrane (adjacent)
- Overactivation, muscle contraction leads to Increased, Ataxia, paralysis, or hyperactivity (adjacent)
- prolonged, Depolarization of neuronal membrane leads to Overactivation, Neuronotransmitter release (adjacent)
- Increased, Ataxia, paralysis, or hyperactivity leads to Increased Mortality (adjacent)
- Overactivation, Neuronotransmitter release leads to Overactivation, muscle contraction (non-adjacent)

Taxa (evidence): insects, fish
Life stages: During development and at adulthood

Regulatory relevance (Increased Mortality):
Increased mortality is one of the most common regulatory assessment endpoints, along with reduced growth and reduced reproduction.